Pathway: thiamine diphosphate biosynthesis
Organism: Desulfosudis oleivorans (strain DSM 6200 / JCM 39069 / Hxd3) (Desulfococcus oleovorans)

Class: Cofactor biosynthesis

Member: Thiamine thiazole synthase, gene thi4 (Dole_2426), UniProt A8ZVP3, EC 2.4.2.59
  hydrogen sulfide + glycine + NAD(+) = ADP-5-ethyl-4-methylthiazole-2-carboxylate + nicotinamide + 3 H2O + H(+) [RHEA:55704]
  Cofactors: Fe(2+)
  Function: Involved in the biosynthesis of the thiazole moiety of thiamine. Catalyzes the conversion of NAD and glycine to adenosine diphosphate 5-(2-hydroxyethyl)-4-methylthiazole-2-carboxylate (ADT), an adenylated thiazole intermediate, using free sulfide as a source of sulfur.
  Evidence for the pathway: by sequence model
Member: Phosphomethylpyrimidine synthase, gene thiC (Dole_2427), UniProt A8ZVP4, EC 4.1.99.17
  5-amino-1-(5-phospho-beta-D-ribosyl)imidazole + S-adenosyl-L-methionine = 4-amino-2-methyl-5-(phosphooxymethyl)pyrimidine + CO + 5'-deoxyadenosine + formate + L-methionine + 3 H(+) [RHEA:24840]
  Cofactors: [4Fe-4S] cluster
  Function: Catalyzes the synthesis of the hydroxymethylpyrimidine phosphate (HMP-P) moiety of thiamine from aminoimidazole ribotide (AIR) in a radical S-adenosyl-L-methionine (SAM)-dependent reaction.
  Evidence for the pathway: by sequence model

Sub-pathway: 4-methyl-5-(2-phosphoethyl)-thiazole from 5-(2-hydroxyethyl)-4-methylthiazole
Step 1 of 1: Hydroxyethylthiazole kinase, gene thiM (Dole_0749), UniProt A8ZV98, EC 2.7.1.50
  5-(2-hydroxyethyl)-4-methylthiazole + ATP = 4-methyl-5-(2-phosphooxyethyl)-thiazole + ADP + H(+) [RHEA:24212]
  Cofactors: Mg(2+)
  Function: Catalyzes the phosphorylation of the hydroxyl group of 4-methyl-5-beta-hydroxyethylthiazole (THZ).
  Evidence for the pathway: by sequence model
